cocaine use
Organism: Homo sapiens
Source: DisGeNet, disease

Members (11):
1. ADRA1A, CHRNA6, CHRNB3, CLOCK, CYP11A1, DNMT3A, GRIK1, HSPA4, SCN1A, STARD3, TFAP2C